Possible Homo sapiens genes, matched automatically to the figure's text: GRB2, RHEB, MTOR

Caption: Diagrammatic representation of mammalian target of rapamycin pathway: A crucial intersection of type 2 diabetes and Alzheimer’s disease. Diabetes results in dysfunctional insulin signaling which brings mTOR pathway down and ultimately results in autophagy failure to accumulate Aβ, inhibit re-entry of post mitotic neurons in cell cycle, stimulate aberrant growth pathways, lose of translational control and impaired neurogenesis, etc. T2D: Type 2 diabetes; IGF: Insulin like growth factor; mTOR: Mammalian target of rapamycin; Aβ: Amyloid beta; ROS: Reactive oxygen species.
Paper: Molecular and biochemical trajectories from diabetes to Alzheimer’s disease: A critical appraisal. Rajat Sandhir, et al. World J Diabetes. 2015 Sep 25;6(12):1223-1242. PMC4598605, Figure 5
Pathway figure: Diagrammatic representation of mammalian target of rapamycin pathway: A crucial intersection of type 2 diabetes and Alzheimer’s disease
